# Clofedanol H1-Antihistamine Blood Vessel Constriction Action Pathway (SMP0175053, PW176740)

Organism: Homo sapiens
Category: Metabolite Pathway / Drug Action

## Description
Chlophedianol is an H1-antihistamine cough suppressant. H1-antihistamines interfere with the agonist action of histamine at the H1 receptor and are administered to attenuate inflammatory process in order to treat conditions such as allergic rhinitis, allergic conjunctivitis, and urticaria. H1-antihistamines act on H1 receptors in T-cells to inhibit the immune response, in blood vessels to constrict dilated blood vessels, and in smooth muscles of lungs and intestines to relax those muscles. Allergies causes blood vessel dilation which causes swelling (edema) and fluid leakage. Chlophedianol inhibits the H1 histamine receptor on blood vessel endothelial cells. This normally activates the Gq signalling cascade which activates phospholipase C which catalyzes the production of Inositol 1,4,5-trisphosphate (IP3) and Diacylglycerol (DAG). Because of the inhibition, IP3 doesn't activate the release of calcium from the sarcoplasmic reticulum, and DAG doesn't activate the release of calcium into the cytosol of the endothelial cell. This causes a low concentration of calcium in the cytosol, and it, therefore, cannot bind to calmodulin. Calcium bound calmodulin is required for the activation of the calmodulin-binding domain of nitric oxide synthase. The inhibition of nitric oxide synthesis prevents the activation of myosin light chain phosphatase. This causes an accumulation of myosin light chain-phosphate which causes the muscle to contract and the blood vessel to constrict, decreasing the swelling and fluid leakage from the blood vessels caused by allergens.

## Proteins
Protein kinase C alpha type (PRKCA, P17252); Histamine H1 receptor (HRH1, P35367); Nitric oxide synthase, endothelial (NOS3, P29474); Voltage-dependent P/Q-type calcium channel subunit alpha-1A (CACNA1A, O00555); Voltage-dependent L-type calcium channel subunit beta-1 (CACNB1, Q02641); Voltage-dependent calcium channel subunit alpha-2/delta-2 (CACNA2D2, Q9NY47); Inositol 1,4,5-trisphosphate receptor type 1 (ITPR1, Q14643); Myosin light chain 3 (MYL3, P08590); Calmodulin-1 (CALM1, P0DP23); Myosin light chain kinase, smooth muscle (MYLK, Q15746); Phospholipase; Calmodulin

## Genes in the diagram
GNAQ, PLCB1, PPP1CB

## Compounds and other labels in the diagram
Activation; Calcium; Chlophedianol; Citrulline; diacylglycerol; FAD; Flavin Mononucleotide; Histamine; Hydrogen Ion; Inhibition; Inositol 1,4,5-trisphosphate; L-Arginine; Magnesium; Manganese; NADP; NADPH; Nitric oxide; Oxygen; Phosphatidylinositol 4,5-bisphosphate; Protein; Tetrahydrobiopterin; Water

## References
PMID 22035879, PMID 7913608, PMID 2174351, PMID 11752352, PMID 2890562, PMID 6701456, PMID 6387510, PMID 1678430, PMID 6449094, PMID 29126136, PMID 6385987, PMID 7925473, PMID 12508121, PMID 3417683, PMID 3357795, PMID 2789520, PMID 11118617